PTCSC1 (Homo sapiens): relations recorded in Comparative Toxicogenomics Database

PTCSC1 is affected by nickel atom [PMID 25583101].